DRG1: pathway-derived functional interactions
Reactome functional interaction network. Organism: Homo sapiens.

DRG1 is acted on by [catalysis] JMJD7.
DRG1 is functionally linked, without direction, to [same complex] ZC3H15.